Ortholog: AT-rich interactive domain-containing protein 2
KEGG ortholog K11765
Symbol: ARID2

Pathways
ATP-dependent chromatin remodeling (map03082)
Hepatocellular carcinoma (map05225)

Diseases
Hepatocellular carcinoma (H00048)
Coffin-Siris syndrome (H01403)

Functional classification
KEGG Orthology (KO) > Brite Hierarchies > Protein families: genetic information processing > Transcription factors
KEGG Orthology (KO) > Brite Hierarchies > Protein families: genetic information processing > Transcription machinery
KEGG Orthology (KO) > Brite Hierarchies > Protein families: genetic information processing > Chromosome and associated proteins
Transcription factors > Eukaryotic type > Helix-turn-helix > ARID
Transcription machinery > Eukaryotic type > RNA polymerase II system > Coactivators > BAF/PBAF complex
Chromosome and associated proteins > Eukaryotic type > Chromatin remodeling factors > PBAF complex

Genes in model organisms
Homo sapiens (human): ARID2
Mus musculus (house mouse): Arid2
Drosophila melanogaster (fruit fly): Bap170
Caenorhabditis elegans (nematode): swsn-7
Rattus norvegicus (rat): Arid2
Danio rerio (zebrafish): arid2

References
Zhang X et al. Zipzap/p200 is a novel zinc finger protein contributing to cardiac gene regulation. Biochem Biophys Res Commun 346:794-801 (2006) doi:10.1016/j.bbrc.2006.05.211
